Curated chemical-gene interactions, Comparative Toxicogenomics Database
Organism: Rattus norvegicus

Effects on cell and tissue processes:
- the compound results in increased regulation of heart rate, in Cardiovascular System (PMID 11271399)

Compound: (+)-(S)-5,5-dimethylmorpholinyl-2-acetic acid (MeSH C095804)
